Mathematical model of early Reelin-induced Src family kinase-mediated signaling
Mathematical model of early Reelin-induced Src family kinase-mediated signaling. Helge Hass, et al. PLoS One. 2017;12(10):e0186927. PMC5648249, F3

In the monomer model variant (A), Dab1 is activated by tyrosine phosphorylation after binding of Reelin to the receptor. The initial phosphorylation of Dab1 initiates phosphorylation of SFKs, which results in a positive feedback. Subsequently, p-Dab1 induces activation of downstream targets, such as Akt. Signaling is negatively regulated by degradation of phosphorylated Dab1, which is further increased through the Reelin-dependent activation of SFKs. In the complex model (B), clusters of the lipoprotein receptors are formed. These bind the adaptor protein Dab1, which is phosphorylated by SFKs. As a feed-forward loop, SFKs activated in a p-Dab1/SFK complex can trans-phosphorylate other Dab1 proteins bound to the receptor complex. The pathway is regulated by ubiquitination and degradation of phosphorylated Dab1.

Automatic matches of the figure's words to Homo sapiens gene names (unchecked): AKT1, AKT3, AKT2, DAB1
